Pathway figure: Anthocyanins on pro-survival and pro-apoptotic signaling pathways
Paper: Anthocyanins and Their Metabolites as Therapeutic Agents for Neurodegenerative Disease. Aimee N. Winter, et al. Antioxidants (Basel). 2019 Sep;8(9):333. PMC6770078, Figure 7

Caption: Effects of anthocyanins on pro-survival and pro-apoptotic signaling pathways. Anthocyanins modulate several signaling pathways involved in cell survival and death. Anthocyanins inhibit the activity of c-Jun N-terminal kinase (JNK) and p53, which are responsible for activating pro-apoptotic family members of the Bcl-2 family of proteins, Bim, Bad, Puma, and Noxa. Bim, Puma, and Noxa are known to inhibit the pro-survival functions of B-cell lymphoma-2 (Bcl-2), causing activation of the pro-apoptotic protein, Bax. Bax can also be activated by interaction with Bad. Bax then forms pores in the mitochondrial membrane, allowing the release of cytochrome c from mitochondria. Cytochrome c interacts with apoptosis protease activating factor-1 (APAF-1) and caspase-9 to form the apoptosome. The apoptosome then cleaves procaspase-3 to form active caspase-3, stimulating apoptosis. Anthocyanins also enhance the activity of the phosphoinositide-3-kinase (PI3K)/Akt pro-survival signaling pathway, which inhibits activity of pro-apoptotic Bcl-2 family members including Bim, Bad, and Bax, in addition to inhibiting the activity of p53. This activity inhibits entry of neurons into caspase-dependent apoptosis. Alternatively, anthocyanins have also been shown to inhibit caspase-independent apoptosis by blocking the translocation of apoptosis inducing factor (AIF) from mitochondria to the cytosol and subsequently, the nucleus (dashed arrow).
